Caption: Model of the Function of the Riboflavin Pathway in the JA Signal Transduction Chain.S1 and S2 represent two groups of substrates that are activated by the JA signals (JA) for ubiquitylation and degradation via SCFCOI1-26S proteasome (SCF/COI1). G1 and G2 represent different sets of JA response genes that mediate distinct JA responses (I and II). Arrows indicate positive regulation action; blunted lines indicate negative regulation; the weight of each line indicates the predicted regulation level. The shading, which was used to mark the putative components, indicates abundance of these components. RIB, riboflavin pathway.
Paper: COS1: An Arabidopsis coronatine insensitive1 Suppressor Essential for Regulation of Jasmonate-Mediated Plant Defense and Senescence. Shi Xiao, et al. Plant Cell. 2004 May;16(5):1132-1142. PMC423205, F7
Pathway figure: The Function of the Riboflavin Pathway in the JA Signal Transduction Chain.S1 and S2 represent two groups of substrates that are activated by the JA signals (JA) for ubiquitylation and degradation via SCFCOI1-26S proteasome (SCF/COI1)
